NDC1 (Homo sapiens): relations recorded in Comparative Toxicogenomics Database
Pathway Commons computed the links between genes from records about chemicals. Many just mean that two genes share a chemical or a treatment in the cited papers.

NDC1 has its expression controlled by NOG [PMID 27188386].
NDC1 is affected by 4,4'-sulfonyldiphenol [PMID 31601247]; CGP 52608 [PMID 28238834]; Copper [PMID 20971185]; Dasatinib [PMID 20579391]; Enterolactone [PMID 19167446]; FR900359 [PMID 37730182]; N(alpha)-methyl-L-tryptophan [PMID 31054353]; Resveratrol [PMID 19167446]; all-trans-retinoic acid [PMID 33167477]; aristolochic acid A [PMID 33212167]; benzo[a]pyrene [PMID 19770486, 20064835]; benzo[a]pyrene diol epoxide I [PMID 19150397, 20382639]; bisphenol A [PMID 25181051, 29275510, 31601247]; caffeine [PMID 35688186]; coumarin [PMID 35688186]; coumestrol [PMID 19167446]; cyclosporin A [PMID 20106945, 25562108]; dioxygen [PMID 26516004]; dorsomorphin [PMID 27188386]; doxorubicin [PMID 29803840]; ethyl methanesulfonate [PMID 23649840]; formaldehyde [PMID 23649840]; fulvestrant [PMID 31601247]; ivermectin [PMID 32959892]; menadione [PMID 20044591].
NDC1 is affected by methyl methanesulfonate [PMID 23649840]; nickel atom [PMID 25583101]; paracetamol [PMID 21420995, 29067470]; trichostatin A [PMID 28542535]; valproic acid [PMID 23179753, 26272509, 27188386, 29154799].
NDC1 is in a complex with RORA.